Left side:
- cyathatriol: CHEBI:194349; formula C20H32O3, charge 0; SMILES CC(C)C1=C2[C@H]3C[C@@H](O)C(CO)=C[C@H](O)[C@]3(C)CC[C@@]2(C)CC1
- acetyl-CoA [acetyl-CoA(4−)]: CHEBI:57288; formula C23H34N7O17P3S, charge -4; SMILES CC(=O)SCCNC(=O)CCNC(=O)[C@H](O)C(C)(C)COP(=O)([O-])OP(=O)([O-])OC[C@H]1O[C@@H](n2cnc3c(N)ncnc32)[C@H](O)[C@@H]1OP(=O)([O-])[O-]
Right side:
- 11-O-acetylcyathatriol: CHEBI:194354; formula C22H34O4, charge 0; SMILES CC(=O)O[C@@H]1C[C@@H]2C3=C(C(C)C)CC[C@]3(C)CC[C@@]2(C)[C@@H](O)C=C1CO
- CoA [coenzyme A(4−)]: CHEBI:57287; formula C21H32N7O16P3S, charge -4; SMILES CC(C)(COP(=O)([O-])OP(=O)([O-])OC[C@H]1O[C@@H](n2cnc3c(N)ncnc32)[C@H](O)[C@@H]1OP(=O)([O-])[O-])[C@@H](O)C(=O)NCCC(=O)NCCS
Reaction SMILES (left to right): [H][C@]12C[C@@H](O)C(CO)=C[C@H](O)[C@]1(C)CC[C@@]1(C)CCC(C(C)C)=C12.CC(=O)SCCNC(=O)CCNC(=O)[C@H](O)C(C)(C)COP(=O)([O-])OP(=O)([O-])OC[C@H]1O[C@@H](N2C=NC3=C2N=CN=C3N)[C@H](O)[C@@H]1OP(=O)([O-])[O-]>>[H][C@]12C[C@@H](OC(C)=O)C(CO)=C[C@H](O)[C@]1(C)CC[C@@]1(C)CCC(C(C)C)=C12.CC(C)(COP(=O)([O-])OP(=O)([O-])OC[C@H]1O[C@@H](N2C=NC3=C2N=CN=C3N)[C@H](O)[C@@H]1OP(=O)([O-])[O-])[C@@H](O)C(=O)NCCC(=O)NCCS
Status: approved, chemically balanced.

Enzymes curated in Swiss-Prot (1 proteins, 1 organisms):
- Hericium erinaceus (Lion's mane mushroom) (Hydnum erinaceus): eriL, Acetyltransferase eriL (P0DO28; physiological direction left-to-right; experimental; PMID:28371074)

Literature: PMID:31535864

These participants make up RHEA:75567: cyathatriol + acetyl-CoA = 11-O-acetylcyathatriol + CoA
Cross-references: MetaCyc RXN-23535
